One subsystem of OptFlux repository model iCyh755, a genome-scale metabolic model of an organism that the file does not name: 11 reactions and 54 genes.
The model file names no subsystems; reactions are grouped by the subsystem or pathway that their identifiers have in BiGG, VMH, KEGG or MetaCyc, so a group may be only a fragment of its pathway.

1. succinate dehydrogenase (periplasm), EC 1.3.99.1
   Succinate [cytosol] + Plastoquinone A [periplasm] → Fumarate [cytosol] + Plastoquinol-9 [periplasm]
   Genes: (Cyan8802_1882) and (Cyan8802_0404)

2. Mehler reaction, NADPH depedent, EC 1.6.3.2
   0.5 O2 + H+ + NADPH → H2O + NADP  (cytosol)
   Genes: Cyan8802_0834 and Cyan8802_0685

3. cytochrome c oxidase, synechocystis (2 protons), EC 1.9.3.1
   4 H+ [cytosol] + 2 Ferrocytochrome c6 [thylakoid Lumen] + 0.5 O2 [thylakoid Lumen] → 2 H+ [thylakoid Lumen] + 2 Ferricytochrome c6 [thylakoid Lumen] + H2O [thylakoid Lumen]
   Genes: Cyan8802_0586 and Cyan8802_0585 and Cyan8802_0584 and (Cyan8802_2038 or Cyan8802_3891)

4. cytochrome b6/f complex, EC 1.10.9.1
   2 H+ [cytosol] + 2 Ferricytochrome c6 [thylakoid Lumen] + Plastoquinol-9 [thylakoid Lumen] → 4 H+ [thylakoid Lumen] + 2 Ferrocytochrome c6 [thylakoid Lumen] + Plastoquinone A [thylakoid Lumen]
   Genes: Cyan8802_0780 and Cyan8802_2576 and Cyan8802_0781 and Cyan8802_2577 and (Cyan8802_2038 or Cyan8802_3891)and Cyan8802_0433 and Cyan8802_2537

5. Cyclic Electron Flow, EC 1.18.1.2
   2 H+ [cytosol] + 2 Reduced ferredoxin [cytosol] + Plastoquinone A [thylakoid Lumen] → 2 Oxidized ferredoxin [cytosol] + Plastoquinol-9 [thylakoid Lumen]
   Genes: (Cyan8802_0554 and Cyan8802_3563) or (Cyan8802_3322 and Cyan8802_3563) or (Cyan8802_1234 and Cyan8802_3563) or (Cyan8802_1824 and Cyan8802_3563) or (Cyan8802_1088 and Cyan8802_3563) or (Cyan8802_1086 and Cyan8802_3563)

6. cytochrome oxidase bd (plastocianine-8: 2 protons) (lumen)
   0.5 O2 + Plastoquinol-9 → H2O + Plastoquinone A  (thylakoid Lumen)

7. photosystem II
   2 H+ [cytosol] + H2O [thylakoid Lumen] + Plastoquinone A [thylakoid Lumen] + 2 Photosystem 2 photon [cytosol] → 2 H+ [thylakoid Lumen] + 0.5 O2 [thylakoid Lumen] + Plastoquinol-9 [thylakoid Lumen]
   Genes: Cyan8802_2924 and Cyan8802_1238 and Cyan8802_2536 and (Cyan8802_2041 or Cyan8802_2904 or Cyan8802_3899) and Cyan8802_3051 and Cyan8802_0053 and Cyan8802_1987 and Cyan8802_4187 and Cyan8802_1672 and Cyan8802_2844 and Cyan8802_0550 and Cyan8802_4391 and Cyan8802_3575 and Cyan8802_3050 and Cyan8802_3877 and Cyan8802_4370 and Cyan8802_3021 and Cyan8802_3635

8. cytochrome b6/f complex, EC 1.10.9.1
   2 H+ [cytosol] + 2 Oxidized plastocyanin [thylakoid Lumen] + Plastoquinol-9 [thylakoid Lumen] → 4 H+ [thylakoid Lumen] + 2 Reduced plastocyanin [thylakoid Lumen] + Plastoquinone A [thylakoid Lumen]
   Genes: Cyan8802_0780 and Cyan8802_2576 and Cyan8802_0781 and Cyan8802_2577 and Cyan8802_2294 and Cyan8802_0433 and Cyan8802_2537

9. cytochrome c oxidase, synechocystis (2 protons), EC 1.9.3.1
   4 H+ [cytosol] + 0.5 O2 [thylakoid Lumen] + 2 Reduced plastocyanin [thylakoid Lumen] → 2 H+ [thylakoid Lumen] + H2O [thylakoid Lumen] + 2 Oxidized plastocyanin [thylakoid Lumen]
   Genes: (Cyan8802_0586 and Cyan8802_0585 and Cyan8802_0584) and (Cyan8802_2294)

10. photosystem I (plastocyanin)
   2 Oxidized ferredoxin [cytosol] + 2 Reduced plastocyanin [thylakoid Lumen] + 2 Photosystem 1 photon [cytosol] → 2 Reduced ferredoxin [cytosol] + 2 Oxidized plastocyanin [thylakoid Lumen]
   Genes: Cyan8802_4142 and Cyan8802_4143 and Cyan8802_1307 and Cyan8802_0387 and Cyan8802_0128 and Cyan8802_2714 and Cyan8802_2715 and (Cyan8802_2914 or Cyan8802_0469) and Cyan8802_4024 and Cyan8802_0876

11. photosystem I (ferrocytochrome)
   2 Oxidized ferredoxin [cytosol] + 2 Ferrocytochrome c6 [thylakoid Lumen] + 2 Photosystem 1 photon [cytosol] → 2 Reduced ferredoxin [cytosol] + 2 Ferricytochrome c6 [thylakoid Lumen]
   Genes: Cyan8802_4142 and Cyan8802_4143 and Cyan8802_1307 and Cyan8802_0387 and Cyan8802_0128 and Cyan8802_2714 and Cyan8802_2715 and (Cyan8802_2914 or Cyan8802_0469) and Cyan8802_4024 and Cyan8802_0876

Subsystem: Photosynthesis